MNXR186386: reaction in the MetaNetX namespace

Reaction: 3 H(+) (MNXM1) + 4 Reduced-ferredoxins (MNXM681091) + O2 (MNXM735438) + 2 3,5-dibromobenzene-1,2-diol (MNXM746116) = 4 Oxidized-ferredoxins (MNXM588581) + bromide (MNXM740736) + 5-bromo-3-(2,4-dibromo-6-hydroxyphenoxy)benzene-1,2-diol (MNXM818701) + 2 H2O (WATER)
Mass and charge balanced.
Compounds:
- H(+) (MNXM1; mnx:PROTON), H, charge 1, SMILES [H+]
- Reduced-ferredoxins (MNXM681091; seedM:cpd28082), Fe2S2*8, charge 5, SMILES [*][*][Fe+2]1([*][*])S[Fe+3]([*][*])([*][*])S1
- O2 (MNXM735438; chebi:15379), O2, charge 0, SMILES O=O
- 3,5-dibromobenzene-1,2-diol (MNXM746116; chebi:140214), C6H4Br2O2, charge 0, SMILES OC1=C(O)C(Br)=CC(Br)=C1
- Oxidized-ferredoxins (MNXM588581; seedM:cpd27757), Fe2S2*8, charge 6, SMILES [*][*][Fe+3]1([*][*])S[Fe+3]([*][*])([*][*])S1
- bromide (MNXM740736; chebi:15858), Br, charge -1, SMILES [Br-]
- 5-bromo-3-(2,4-dibromo-6-hydroxyphenoxy)benzene-1,2-diol (MNXM818701; metacycM:CPD-20596), C12H7Br3O4, charge 0, SMILES OC1=CC(Br)=CC(OC2=C(O)C=C(Br)C=C2Br)=C1O
- H2O (WATER; mnx:WATER), H2O, charge 0, SMILES [H]O[H]

The same reaction in each source database:
- ModelSEED rxn45596: O2 + 2 H+ + 4 Reduced-ferredoxins + 2 3,5-dibromobenzene-1,2-diol = 2 H2O + HBr + 4 Oxidized-ferredoxins + 5-bromo-3-(2,4-dibromo-6-hydroxyphenoxy)benzene-1,2-diol
